Pathway figure: Action of FSH-FSHR in OC proliferation and EMT
Paper: Targeting the FSH/FSHR axis in ovarian cancer: advanced treatment using nanotechnology and immunotherapy. Fuqing Feng, et al. Front Endocrinol (Lausanne). 2024;15(NA). PMC11685086, F2
Automatic matches of the figure's words to Homo sapiens gene names (unchecked): FSHR, PTEN, SPHK1, SPHK2, CDH1, CDH2, CCND1

Caption: Mechanism of action of FSH-FSHR in OC proliferation and EMT. Cyclin D1 expression is induced by gankyrin-mediated HIF-1α via a gankyrin-established PI3K/AKT signaling feedback loop (91). FSH stimulates the phosphorylation of both sphingosine kinase1 and sphingosine kinase2 and thus regulates the survival and growth of OC cells by activating Sphk1 and Sphk2 through ERK1/2 (92). High levels of β-arrestin 2 are positively correlated with the expression of the gonadotropin receptors FSHR. β-arrestin 2 expression significantly facilitates the proliferation of OC cells (93). FSH induces epithelial OC invasion via the regulation of the ERK1/2 signaling pathway, resulting in the upregulation of OCT4 expression and subsequently, EMT and invasion (94). FSH-induces EMT of epithelial OC cells through FSHR PI3K/Akt-Snail signaling pathway (95). FSH receptor binding inhibitor (FRBI), as an FSH antagonist, blocks FSH binding to FSHR8 and changes the role of FSH at the receptor level. FSH receptor binding inhibitor upregulates ARID1A and PTEN genes associated with OCs in mice (96). A high dose of FRBI reduces the production of c-Myc and K-Ras, which probably prevents or blocks tumorigenesis and progression of OC (10)
